# Aspartate carbamoyltransferase (gene PYRB, UniProt Q1JHH2, HMDBP12479); also called Aspartate transcarbamylase, ATCase

Organism: Streptococcus pyogenes MGAS10270
EC: 2.1.3.2
Domains: OTCace (PF00185), OTCace_N (PF02729)

## Pathways
Alanine, aspartate and glutamate metabolism (map00250); Biosynthesis of cofactors (map01240); Pyrimidine metabolism (map00240); UMP biosynthesis via de novo pathway

## Associated metabolites
Carbamoyl

## Gene Ontology
Biological process: cellular amino acid metabolic process; 'de novo' pyrimidine nucleobase biosynthetic process; 'de novo' UMP biosynthetic process
Molecular function: amino acid binding; aspartate carbamoyltransferase activity

## References
PMID 16636287